L-histidine biosynthesis in Bacteroides fragilis (strain ATCC 25285 / DSM 2151 / CCUG 4856 / JCM 11019 / LMG 10263 / NCTC 9343 / Onslow / VPI 2553 / EN-2)

Class: Amino-acid biosynthesis

Sub-pathway: L-histidine from 5-phospho-alpha-D-ribose 1-diphosphate
Step 1 of 9: ATP phosphoribosyltransferase, gene hisG (BF3030), UniProt Q5LAZ7, EC 2.4.2.17
  1-(5-phospho-beta-D-ribosyl)-ATP + diphosphate = 5-phospho-alpha-D-ribose 1-diphosphate + ATP [RHEA:18473]
  Cofactors: Mg(2+)
  Regulation: Feedback inhibited by histidine.
  Location: Cytoplasm
  Function: Catalyzes the condensation of ATP and 5-phosphoribose 1-diphosphate to form N'-(5'-phosphoribosyl)-ATP (PR-ATP). Has a crucial role in the pathway because the rate of histidine biosynthesis seems to be controlled primarily by regulation of HisG enzymatic activity.
  Evidence for the pathway: by sequence model
Step 4 of 9: 1-(5-phosphoribosyl)-5-[(5-phosphoribosylamino)methylideneamino] imidazole-4-carboxamide isomerase, gene hisA (BF2890), UniProt Q5LBD6, EC 5.3.1.16
  1-(5-phospho-beta-D-ribosyl)-5-[(5-phospho-beta-D-ribosylamino)methylideneamino]imidazole-4-carboxamide = 5-[(5-phospho-1-deoxy-D-ribulos-1-ylimino)methylamino]-1-(5-phospho-beta-D-ribosyl)imidazole-4-carboxamide [RHEA:15469]
  Location: Cytoplasm
  Evidence for the pathway: by sequence model
Step 5 of 9: Imidazole glycerol phosphate synthase subunit HisF, gene hisF (BF2889), UniProt Q5LBD7, EC 4.3.2.10
  5-[(5-phospho-1-deoxy-D-ribulos-1-ylimino)methylamino]-1-(5-phospho-beta-D-ribosyl)imidazole-4-carboxamide + L-glutamine = D-erythro-1-(imidazol-4-yl)glycerol 3-phosphate + 5-amino-1-(5-phospho-beta-D-ribosyl)imidazole-4-carboxamide + L-glutamate + H(+) [RHEA:24793]
  Location: Cytoplasm
  Function: IGPS catalyzes the conversion of PRFAR and glutamine to IGP, AICAR and glutamate. The HisF subunit catalyzes the cyclization activity that produces IGP and AICAR from PRFAR using the ammonia provided by the HisH subunit.
  Evidence for the pathway: by sequence model
Step 5 of 9: Imidazole glycerol phosphate synthase subunit HisH, gene hisH (BF2891), UniProt Q5LBD5, EC 4.3.2.10, 3.5.1.2
  5-[(5-phospho-1-deoxy-D-ribulos-1-ylimino)methylamino]-1-(5-phospho-beta-D-ribosyl)imidazole-4-carboxamide + L-glutamine = D-erythro-1-(imidazol-4-yl)glycerol 3-phosphate + 5-amino-1-(5-phospho-beta-D-ribosyl)imidazole-4-carboxamide + L-glutamate + H(+) [RHEA:24793]
  L-glutamine + H2O = L-glutamate + NH4(+) [RHEA:15889]
  Location: Cytoplasm
  Function: IGPS catalyzes the conversion of PRFAR and glutamine to IGP, AICAR and glutamate. The HisH subunit catalyzes the hydrolysis of glutamine to glutamate and ammonia as part of the synthesis of IGP and AICAR. The resulting ammonia molecule is channeled to the active site of HisF.
  Evidence for the pathway: by sequence model
Step 6 of 9: Histidine biosynthesis bifunctional protein HisB, gene hisB (BF3027), UniProt Q5LB00, EC 3.1.3.15, 4.2.1.19
  D-erythro-1-(imidazol-4-yl)glycerol 3-phosphate = 3-(imidazol-4-yl)-2-oxopropyl phosphate + H2O [RHEA:11040]
  L-histidinol phosphate + H2O = L-histidinol + phosphate [RHEA:14465]
  Cofactors: Mg(2+)
  Location: Cytoplasm
  Evidence for the pathway: by sequence model
Step 7 of 9: Histidinol-phosphate aminotransferase, gene hisC (BF3028), UniProt Q5LAZ9, EC 2.6.1.9
  L-histidinol phosphate + 2-oxoglutarate = 3-(imidazol-4-yl)-2-oxopropyl phosphate + L-glutamate [RHEA:23744]
  Cofactors: pyridoxal 5'-phosphate
  Evidence for the pathway: by sequence model
Step 8 of 9: Histidine biosynthesis bifunctional protein HisB, gene hisB (BF3027), UniProt Q5LB00, EC 3.1.3.15, 4.2.1.19
  D-erythro-1-(imidazol-4-yl)glycerol 3-phosphate = 3-(imidazol-4-yl)-2-oxopropyl phosphate + H2O [RHEA:11040]
  L-histidinol phosphate + H2O = L-histidinol + phosphate [RHEA:14465]
  Cofactors: Mg(2+)
  Location: Cytoplasm
  Evidence for the pathway: by sequence model
Step 9 of 9: Histidinol dehydrogenase, gene hisD (BF3029), UniProt Q5LAZ8, EC 1.1.1.23
  L-histidinol + 2 NAD(+) + H2O = L-histidine + 2 NADH + 3 H(+) [RHEA:20641]
  Cofactors: Zn(2+)
  Function: Catalyzes the sequential NAD-dependent oxidations of L-histidinol to L-histidinaldehyde and then to L-histidine.
  Evidence for the pathway: by sequence model
